Tma22p role in ribosome recycling
GO-CAM causal activity model. Organism: Saccharomyces cerevisiae S288C.
Gene products: TMA22

Activities:
1. RNA binding, enabled by TMA22 [PMID 10093218]
   occurs in: cytoplasm [PMID 14562095]
   part of: ribosome disassembly [PMID 34016977]